Relations of Homo sapiens NEMP2 in Comparative Toxicogenomics Database, through Pathway Commons

NEMP2 is affected by aflatoxin B1 [PMID 27153756]; aflatoxin M1 [PMID 30928695]; all-trans-retinoic acid [PMID 33167477]; aristolochic acid A [PMID 33212167]; butanal [PMID 26079696]; copper(II) sulfate [PMID 19549813]; leflunomide [PMID 28988120]; paracetamol [PMID 22230336]; sodium arsenite [PMID 25879800]; urethane [PMID 28818685].